Stat5a: innate immunity interactions
Curated in InnateDB. Organism: Mus musculus.

Stat5a physically associates with Il13 promoter (physical association; Il13 DNA). chromatin immunoprecipitation assay, T-helper 2 cell, spleen, PMID 18820682
Stat5a physically associates with Il4 gene (physical association; Il4 DNA). chromatin immunoprecipitation assay, T-helper 2 cell, spleen, PMID 18820682
Stat5a physically associates with Il4ra promoter (physical association; Il4ra DNA). chromatin immunoprecipitation assay, T cell, spleen, PMID 18820682
Stat5a physically associates with Lfng promoter (physical association; Lfng DNA). chromatin immunoprecipitation assay, T-helper 2 cell, lung, PMID 24367028
Stat5a physically associates with Rad50 gene (physical association; Rad50 DNA). chromatin immunoprecipitation assay, T-helper 2 cell, spleen, PMID 18820682
Stat5a physically associates with Socs3 promoter (physical association; Socs3 DNA). chromatin immunoprecipitation assay, T cell, spleen, PMID 18820682